Curated chemical-gene interactions, Comparative Toxicogenomics Database
Organism: Homo sapiens

Interactions in context:
- the compound binds to and results in decreased activity of AR protein (PMID 15950433)

Compound: 2,4,6-trichlorophenylhydrazine (MeSH C071044)
